Selenocysteinyl-tRNA(Sec) biosynthesis in Thermosipho melanesiensis (strain DSM 12029 / CIP 104789 / BI429)

Class: Aminoacyl-tRNA biosynthesis

Sub-pathway: L-seryl-tRNA(Sec) from L-serine and tRNA(Sec)
Step 1 of 1: Serine--tRNA ligase, gene serS (Tmel_0253), UniProt A6LJM6, EC 6.1.1.11
  tRNA(Ser) + L-serine + ATP = L-seryl-tRNA(Ser) + AMP + diphosphate + H(+) [RHEA:12292]
  tRNA(Sec) + L-serine + ATP = L-seryl-tRNA(Sec) + AMP + diphosphate + H(+) [RHEA:42580]
  Location: Cytoplasm
  Function: Catalyzes the attachment of serine to tRNA(Ser). Is also able to aminoacylate tRNA(Sec) with serine, to form the misacylated tRNA L-seryl-tRNA(Sec), which will be further converted into selenocysteinyl-tRNA(Sec).
  Evidence for the pathway: by sequence model
